Pathway figure: Research progress on radiation resistance of cervical cancer
Paper: The research progress on radiation resistance of cervical cancer. Meli Liang, et al. Front Oncol. 2024;14:1380448. PMC11033433, F2
Possible Homo sapiens genes, matched automatically to the figure's text: MTDH, HNF1A, BCL2, RAD51D, YTHDF3, NEK2, EP300, WNT1, HMGB3, SIRT4, TRIP4

Caption: The mechanisms involved in DNA damage repair that cause radiation tolerance in cervical cancer (A) MTDH gene knockout decreased the expression of Ku70 and Bcl2 and enhanced the radiosensitivity of NHEJ. (B) After the overexpression of hNF1α bound to YTHDF3, YTHDF3 enhanced the radiation resistance of cervical cancer by increasing the expression of RAD51D in an m6A-dependent manner and thereby involved in DNA damage repair through the HR pathway. (C) NEK2 activates WNT/β-catenin signaling pathway by up-regulating WNT1 to enhance HR repair and promote radiation resistance. (D) PIK3CA-E545K negatively regulates SIRT4 expression by regulating the downstream effector P300 level, while SIRT4 inhibition leads to up-regulation of GPT1 expression, which enhances glutamine uptake and utilization, and ultimately promotes DNA damage repair. (E) The transcription factor HMGB3 binds to the hTERT promoter region and upregulates the expression of hTERT at the transcriptional level, which activates the DNA damage repair signaling pathway and promotes the radiation resistance of cervical cancer. (F) TRIP4 promotes radiation resistance of cervical cancer by targeting hTERT signal transduction and activating DNA damage repair signaling pathway by regulating its binding to the hTERT promoter.
